EC 3.4.14.14: [mycofactocin precursor peptide] peptidase

Class: Hydrolases (EC 3.-.-.-) > Acting on peptide bonds (peptidases) (EC 3.4.-.-) > Dipeptidyl-peptidases and tripeptidyl-peptidases (EC 3.4.14.-)
Reaction catalysed:
- [mycofactocin precursor peptide]-C-terminal glycyl-N-{5-[(4-hydroxyphenyl)methyl]-4,4-dimethyl-2-oxopyrrolidin-3-yl}acetamide + H2O = [mycofactocin precursor peptide]-C-terminal glycine + 3-amino-5-[(4-hydroxyphenyl)methyl]-4,4-dimethyl-2-pyrrolidin-2-one
Rhea reactions: [mycofactocin precursor peptide]-C-terminal glycyl-N-{5-[(4-hydroxyphenyl)methyl]-4,4-dimethyl-2-oxopyrrolidin-3-yl}acetamide + H2O = [mycofactocin precursor peptide]-C-terminal glycine + 3-amino-5-[(4-hydroxyphenyl)methyl]-4,4-dimethyl-2-pyrrolidin-2-one (RHEA:65504)
Comments:
- Requires Fe(2+) ad Zn(2+).
- The enzyme participates in the biosynthesis of the enzyme cofactor mycofactocin.
- It catalyzes cleavage of the mycofactocin precursor peptide following its modification by MftC to liberate its final two residues, which consist of a cross-linked valine-tyramine dipeptide.
Cofactors recorded on its proteins: Fe(2+) (4), Zn(2+) (4)

Swiss-Prot proteins (4 in 4 organisms):
- Mycobacterium tuberculosis (strain ATCC 25618 / H37Rv): mftE (P9WP59)
- Mycobacterium tuberculosis (strain CDC 1551 / Oshkosh): mftE (P9WP58)
- Mycobacterium ulcerans (strain Agy99): mftE (A0PM51)
- Mycolicibacterium smegmatis (strain ATCC 700084 / mc(2)155) (Mycobacterium smegmatis): mftE (A0QSC0)
